MNXR115211: phosphoenolpyruvate--protein phosphotransferase

Reaction: an [HPr protein]-Npi-phospho-L-histidine (MNXM162243) + pyruvate (MNXM23) = an [HPr]-L-histidine (MNXM162244) + phosphoenolpyruvate (MNXM73)
Mass and charge balanced.
EC numbers: 2.7.3.9 (phosphoenolpyruvate--protein phosphotransferase)

The same reaction in each source database:
- MetaCyc 2.7.3.9-RXN: phosphoenolpyruvate + an [HPr]-L-histidine => pyruvate + an [HPr protein]-Npi-phospho-L-histidine
- MetaCyc RXN-21080: phosphoenolpyruvate + an [HPr]-L-histidine => an [HPr protein]-Npi-phospho-L-histidine + pyruvate
